Probable ATP-dependent RNA helicase DDX52 (gene DDX52, UniProt Q9Y2R4, HMDBP11683, locus 17q21.1); also called ATP-dependent RNA helicase ROK1-like, DEAD box protein 52

Organism: Homo sapiens
EC: 3.6.4.13

Associated metabolites
Adenosine triphosphate; Water; ADP; Phosphate

Gene Ontology
Cellular component: nucleolus
Molecular function: ATP binding; RNA binding; ATP-dependent helicase activity